Pathway figure: Design of Cu-catalysed 1,2-hydroamination of benzene
Paper: Synthesis of (+)-ribostamycin by catalytic, enantioselective hydroamination of benzene. Chad N. Ungarean, et al. Nat Synth. ;1(7):542-547. PMC9536474, F2

Caption: a, Cycloaddition between benzene (14) and MTAD (18) provides cycloadduct 19, which upon exposure to catalytically-generated copper hydride delivers hydroaminated product 13. b, Plausible catalytic cycle for this reaction that proceeds through Cu-olefin ligated complex I, involving either hydrocupration (I→II) and β-elimination (II→III), or an oxidative addition (I→IV) and reductive elimination (IV→III) pathway.
